SPCS2 (signal peptidase complex subunit 2 homolog (S. cerevisiae))
Signalling relations curated in SPIKE. Organism: Homo sapiens.

Interacts with: TNFRSF14 (Y2H) [PMID 17145710, 17353931]; TEFM (Y2H) [PMID 16169070, 17145710]; DDX21 (IP) [PMID 17353931]; STMN3 (IP) [PMID 16169070]